MNXR114665: (S)-beta-tyrosyl-[pcp]:FADH2 oxidoreductase

Reaction: FADH2 + (S)-beta-Tyrosyl-[pcp] + O2 + chloride = FAD + (S)-3-Chloro-beta-tyrosyl-[pcp] + 2 H2O
Not balanced or not checked.
EC numbers: 1.14.19.-

The same reaction in each source database:
- KEGG R11368 ((S)-beta-tyrosyl-[pcp]:FADH2 oxidoreductase): (S)-beta-Tyrosyl-[pcp] + FADH2 + Cl- + Oxygen + H+ <=> (S)-3-Chloro-beta-tyrosyl-[pcp] + FAD + 2 H2O
